Organism: Homo sapiens
Source: HGNC, functional category of intercellular communication
Parent category: cell surface ligand

Members (4):
- NRG1, NRG2, NRG3, NRG4

Category: neuregulin